One subsystem of Recon3D, a genome-scale metabolic model of Homo sapiens, version 3.01: 1146 reactions and 94 genes (part 5 of 8).

- FAD + Cis,Cis-Palmito-7,10-Dienoyl Coenzyme A <-> FADH2 + Trans,Cis,Cis-2,7,10-Hexadecatrienoyl Coenzyme A in the peroxisome. RE1517X (EC 1.3.99.13), encoded by ACOX1 or ACOX3. PMID 10407780, 11356167, 8973539.
- H2O + Trans,Cis,Cis-2,7,10-Hexadecatrienoyl Coenzyme A <-> (3S)-3-Hydroxy-Cis,Cis-Palmito-7,10-Dienoyl Coenzyme A in the peroxisome. Enoyl Coenzyme A Hydratase (EC 4.2.1.17), encoded by EHHADH. PMID 10407780, 7775433, 7923814, 9568246, 9920399.
- NAD+ + (3S)-3-Hydroxy-Cis,Cis-Palmito-7,10-Dienoyl Coenzyme A <-> H+ + NADH + 3-Oxo-Cis,Cis-7,10-Hexadecadienoyl Coenzyme A in the peroxisome. 3-Hydroxyacyl Coenzyme A Dehydrogenase (EC 1.1.1.35), encoded by HSD17B4 or EHHADH. PMID 10407780, 7775433.
- CoA + 3-Oxo-Cis,Cis-7,10-Hexadecadienoyl Coenzyme A <-> Acetyl Coenzyme A + Cis,Cis-Myristo-5,8-Dienoyl Coenzyme A in the peroxisome. Acetyl Coenzyme A C-Acyltransferase (EC 2.3.1.16), encoded by ACAA1. PMID 10407780, 7775433, 7923814, 9568246, 9920399.
- FAD + Cis,Cis-Myristo-5,8-Dienoyl Coenzyme A <-> FADH2 + Trans-2-Cis,Cis-5,8-Tetradecatrienoyl Coenzyme A in the peroxisome. RE1518X (EC 1.3.99.13), encoded by ACOX1 or ACOX3. PMID 10407780, 11356167, 8973539.
- H2O + Trans-2-Cis,Cis-5,8-Tetradecatrienoyl Coenzyme A <-> 3(S)-Hydroxy-5Z,8Z-Tetradecadienoyl Coenzyme A in the peroxisome. Enoyl Coenzyme A Hydratase (EC 4.2.1.17), encoded by EHHADH. PMID 10407780, 7923814, 9568246, 9920399.
- NAD+ + 3(S)-Hydroxy-5Z,8Z-Tetradecadienoyl Coenzyme A <-> H+ + NADH + 3-Oxo-Cis,Cis-5,8-Tetradecadienoyl Coenzyme A in the peroxisome. 3-Hydroxyacyl Coenzyme A Dehydrogenase (EC 1.1.1.35), encoded by HSD17B4 or EHHADH. PMID 11451959.
- CoA + 3-Oxo-Cis,Cis-5,8-Tetradecadienoyl Coenzyme A <-> Acetyl Coenzyme A + Cis,Cis-3,6-Dodecadienoyl Coenzyme A in the peroxisome. Acetyl Coenzyme A C-Acyltransferase (EC 2.3.1.16), encoded by ACAA1. PMID 10407780, 7923814, 9568246, 9920399.
- Cis,Cis-3,6-Dodecadienoyl Coenzyme A <-> Trans,Cis-Lauro-2,6-Dienoyl Coenzyme A in the peroxisome. Dodecenoyl Coenzyme A Isomerase (EC 5.3.3.8), encoded by ECI2 or EHHADH. PMID 10407780.
- H2O + Trans,Cis-Lauro-2,6-Dienoyl Coenzyme A <-> (3S)-3-Hydroxydodec-Cis-6-Enoyl Coenzyme A in the peroxisome. Enoyl Coenzyme A Hydratase (EC 4.2.1.17), encoded by EHHADH. PMID 10407780, 7923814, 9568246, 9920399.
- NAD+ + (3S)-3-Hydroxydodec-Cis-6-Enoyl Coenzyme A <-> H+ + NADH + 3-Oxolaur-6-Cis-Enoyl Coenzyme A in the peroxisome. RE1527X, encoded by HSD17B4 or EHHADH.
- CoA + 3-Oxolaur-6-Cis-Enoyl Coenzyme A <-> Acetyl Coenzyme A + 4-Decenoyl Coenzyme A in the peroxisome. Acetyl Coenzyme A C-Acyltransferase (EC 2.3.1.16), encoded by ACAA1. PMID 10407780, 7923814, 9568246, 9920399.
- CoA + 3-Oxopalmitoleoyl Coenzyme A <-> Acetyl Coenzyme A + Cis-Myrist-7-Enoyl Coenzyme A in the peroxisome. Acetyl Coenzyme A C-Acyltransferase (EC 2.3.1.16), encoded by ACAA1. PMID 7923814, 9568246, 9920399.
- FAD + Cis-Myrist-7-Enoyl Coenzyme A <-> FADH2 + Trans,Cis-Myristo-2,7-Dienoyl Coenzyme A in the peroxisome. RE2914X (EC 1.3.99.3), encoded by ACOX1 or ACOX3. PMID 1047780, 11135616, 8973539.
- H2O + Trans,Cis-Myristo-2,7-Dienoyl Coenzyme A <-> Cis-(3S)-Hydroxytetradec-7-Enoyl Coenzyme A in the peroxisome. Enoyl Coenzyme A Hydratase (EC 4.2.1.17), encoded by EHHADH. PMID 10407780, 7923814, 9568246, 9920399.
- NAD+ + Cis-(3S)-Hydroxytetradec-7-Enoyl Coenzyme A <-> H+ + NADH + 3-Oxomyrist-7-Enoyl Coenzyme A in the peroxisome. 3-Hydroxyacyl Coenzyme A Dehydrogenase (EC 1.1.1.35), encoded by HSD17B4 or EHHADH. PMID 11427448, 7923814, 8319713, 9920399.
- CoA + 3-Oxomyrist-7-Enoyl Coenzyme A <-> Acetyl Coenzyme A + Cis-Laur-5-Enoyl Coenzyme A in the peroxisome. Acetyl Coenzyme A C-Acyltransferase (EC 2.3.1.16), encoded by ACAA1. PMID 7923814, 9568246, 9920399.
- FADH2 + Trans,Cis-Dodeca-2,5-Dienoyl Coenzyme A <-> FAD + Cis-Laur-5-Enoyl Coenzyme A in the peroxisome. RE2915X (EC 1.3.99.3), encoded by ACOX1 or ACOX3. PMID 1047780, 11135616, 8973539.
- CoA + 3-Oxo-Dihomo-Gama-Linolenoyl Coenzyme A <-> Acetyl Coenzyme A + Gamma-Linolenoyl Coenzyme A in the peroxisome. Acetyl Coenzyme A C-Acyltransferase (EC 2.3.1.16), encoded by ACAA1. PMID 10407780, 7775433.
- CoA + 3-Oxo-6Z,9Z,12Z-Octadecatrienoyl Coenzyme A <-> Acetyl Coenzyme A + 4Z,7Z,10Z-Hexadecatrienoyl Coenzyme A in the peroxisome. Acetyl Coenzyme A C-Acyltransferase (EC 2.3.1.16), encoded by ACAA1. PMID 10407780, 7775433.
- Oxygen + 4Z,7Z,10Z-Hexadecatrienoyl Coenzyme A -> Hydrogen Peroxide + 2E,4Z,7Z,10Z-Hexadecatetraenoyl Coenzyme A in the peroxisome. Acyl Coenzyme A Oxidase (EC 1.3.3.6), encoded by ACOX3 or ACOX2 or ACOX1. PMID 10407780, 7775433.
- H+ + NADPH + 2E,4Z,7Z,10Z-Hexadecatetraenoyl Coenzyme A <-> NADP+ + 3Z,7Z,10Z-Hexadecatrienoyl Coenzyme A in the peroxisome. 2,4-Dienoyl Coenzyme A Reductase (NADPH) (EC 1.3.1.34), encoded by DECR2. PMID 10407780, 7775433.
- 3Z,7Z,10Z-Hexadecatrienoyl Coenzyme A <-> Trans,Cis,Cis-2,7,10-Hexadecatrienoyl Coenzyme A in the peroxisome. Dodecenoyl Coenzyme A Isomerase (EC 5.3.3.8), encoded by ECI2 or EHHADH. PMID 10407780, 7775433.
- CoA + 3-Oxo-(4R,8R,12R)-Trimethyl-Tridecanoyl Coenzyme A <-> Acetyl Coenzyme A + (2R,6R,10R)-Trimethyl-Hendecanoyl Coenzyme A in the peroxisome. Acetyl Coenzyme A C-Acyltransferase (EC 2.3.1.16), encoded by ACAA1. PMID 11060359.
- (2S,6R,10R)-Trimethyl-Hendecanoyl Coenzyme A <-> (2R,6R,10R)-Trimethyl-Hendecanoyl Coenzyme A in the peroxisome. Alpha-Methylacyl Coenzyme A Racemase (EC 5.1.99.4), encoded by AMACR. PMID 11060359.
- CoA + 3-Oxo-All-Cis-6,9,12,15,18,21-Tetracosahexaenoyl Coenzyme A <-> Acetyl Coenzyme A + Docosa-4,7,10,13,16,19-All-Cis-Hexaenoyl Coenzyme A in the peroxisome. Acetyl Coenzyme A C-Acyltransferase (EC 2.3.1.16), encoded by ACAA1. PMID 11734209.
- 2 H+ + CoA + 3-Oxo-All-Cis-6,9,12,15,18-Tetracosapentaenoyl Coenzyme A <-> Acetyl Coenzyme A + Adrenoyl Coenzyme A in the peroxisome. Acetyl Coenzyme A C-Acyltransferase (EC 2.3.1.16), encoded by ACAA1. PMID 11734209.
- Acetyl Coenzyme A + H2O -> H+ + CoA + Acetate in the peroxisome. Choloyl Coenzyme A Hydrolase (EC 3.1.2.27), encoded by ACOT8. PMID 10092594, 16756494.
- NAD+ + CoA + Oxygen + H2O + Adrenoyl Coenzyme A -> H+ + NADH + Acetyl Coenzyme A + Hydrogen Peroxide + Arachidonoyl Coenzyme A in the peroxisome. Beta Oxidation of Long Chain Fatty Acid (EC 4.2.1.74), encoded by (HSD17B4 and ACAA1 and ACOX1) or (ACOX1 and ACAA1 and EHHADH) or (ACAA1 and ACOX1 and EHHADH) or (ACOX1 and HSD17B4 and ACAA1). _1 round beta ox - in peroxisome, no fad, 1ste set of beta-ox is by acyl-coa oxidase (passes electrons directly to o2 -> h2o2) peroxisomal (very long chain FA) c22:4,n-6 -> c20:4, n-6 - final '6' in abbreviation indicates omega6 FA 4 step FAO lumped for 2 rounds  also includes EC 1.1.1.35, 1.1.1.211, 1.3.3.6, 4.2.1.17, 4.2.1.74 NJ
- Arachidonoyl Coenzyme A + L-Carnitine -> CoA + C20:4 Carnitine in the peroxisome. Palmitoyl Coenzyme A:L-Carnitine O-Palmitoyltransferase (EC 2.3.1.21), encoded by CPT1A and CPT2. PMID 1735445, 1988962, 2355017, 6361812, 7892212.
- Oxygen + Arachidonoyl Coenzyme A -> Hydrogen Peroxide + 2-Trans-Cis,Cis,Cis,Cis-4,8,11,14-Eicosapentaenoyl Coenzyme A in the peroxisome. Acyl Coenzyme A Oxidase (EC 1.3.3.6), encoded by ACOX3 or ACOX2 or ACOX1. PMID 10407780, 7775433.
- 2-Trans-Cis,Cis,Cis,Cis-4,8,11,14-Eicosapentaenoyl Coenzyme A <-> Trans-3-Cis-5,8,11,14-Eicosapentaenoyl Coenzyme A in the peroxisome. Dodecenoyl Coenzyme A Isomerase (EC 5.3.3.8), encoded by ECI2 or EHHADH or ECH1. PMID 10407780, 7775433.
- H+ + NADPH + 2-Trans-Cis,Cis,Cis,Cis-4,8,11,14-Eicosapentaenoyl Coenzyme A <-> NADP+ + Trans-3-Cis-8,11,14-Eicosatetraenoyl Coenzyme A in the peroxisome. 2,4-Dienoyl Coenzyme A Reductase (NADPH) (EC 1.3.1.34), encoded by DECR2. PMID 10407780, 7775433.
- Trans-2-Cis,Cis,Cis-8,11,14-Eicosatetraenoyl Coenzyme A <-> Trans-3-Cis-8,11,14-Eicosatetraenoyl Coenzyme A in the peroxisome. Dodecenoyl Coenzyme A Isomerase (EC 5.3.3.8), encoded by ECI2 or EHHADH. PMID 10407780, 7775433.
- H2O + Adrenoyl Coenzyme A -> H+ + CoA + Adrenic Acid in the peroxisome. Peroxisomal Acyl Coenzyme A Thioesterase (EC 4.1.1.65), encoded by ACOT2. PMID 10944470.
- 5 NAD+ + 5 CoA + 2 Oxygen + 5 H2O + Gamma-Linolenoyl Coenzyme A -> 5 H+ + 5 NADH + 5 Acetyl Coenzyme A + Octanoyl Coenzyme A (N-C8:0 Coenzyme A) + 2 Hydrogen Peroxide in the peroxisome. Beta Oxidation of Long Chain Fatty Acid (EC 4.2.1.74), encoded by (HSD17B4 and ACAA1 and ACOX1) or (ACAA1 and ACOX1 and EHHADH) or (ACOX1 and HSD17B4 and ACAA1) or (ACOX1 and ACAA1 and EHHADH). _5 rounds of beta ox, 3 degrees loss of saturation -> only 2 fad oxidized to fadh2 - in peroxisome, no fad, 1ste set of beta-ox is by acyl-coa oxidase (passes electrons directly to o2 -> h2o2) peroxisomal (very long chain FA) c18:3,n-6 -> c8:0, 4 step FAO lumped for 2 rounds  also includes EC 1.1.1.35, 1.1.1.211, 1.3.3.6, 4.2.1.17, 4.2.1.74 NJ
- Octanoyl Coenzyme A (N-C8:0 Coenzyme A) + L-Carnitine -> CoA + Octanoyl Carnitine in the peroxisome. Octanoyl Coenzyme A:L-Carnitine O-Octanoyltransferase (EC 2.3.1.137), encoded by CROT. PMID 1735445, 1988962, 2355017, 6361812, 7892212.
- NAD+ + CoA + Octanoyl Coenzyme A (N-C8:0 Coenzyme A) + Oxygen + H2O -> H+ + NADH + Acetyl Coenzyme A + Hydrogen Peroxide + Hexanoyl Coenzyme A (N-C6:0Coenzyme A) in the peroxisome. Fatty Acid Beta Oxidation (C8->C6), Peroxisomal, encoded by ACOX1 and EHHADH and HSD17B4 and ACAA1. PMID 11411544.
- NAD+ + CoA + Oxygen + H2O + Hexanoyl Coenzyme A (N-C6:0Coenzyme A) -> H+ + NADH + Acetyl Coenzyme A + Hydrogen Peroxide + Butanoyl Coenzyme A in the peroxisome. Fatty Acid Beta Oxidation (C6->C4), Peroxisomal, encoded by ACOX1 and EHHADH and HSD17B4 and ACAA1. PMID 11356164.
- Oxygen + Butanoyl Coenzyme A -> Hydrogen Peroxide + Crotonoyl Coenzyme A in the peroxisome. Acyl Coenzyme A Oxidase (EC 1.3.3.6), encoded by ACOX3 or ACOX1. PMID 13295225, 3597357.
- H2O + Hexanoyl Coenzyme A (N-C6:0Coenzyme A) <-> H+ + CoA + Hexanoate (N-C6:0) in the peroxisome. Acylcoa Hydrolase, Peroxisome, no gene assigned.
- Oxygen + Hexanoyl Coenzyme A (N-C6:0Coenzyme A) -> Hydrogen Peroxide + Trans-Hex-2-Enoyl Coenzyme A in the peroxisome. Acyl Coenzyme A Oxidase (EC 1.3.3.6), encoded by ACOX3 or ACOX1. PMID 13295225, 3597357.
- NAD+ + CoA + H2O + Trans-Hex-2-Enoyl Coenzyme A -> H+ + NADH + Acetyl Coenzyme A + Butanoyl Coenzyme A in the peroxisome. Fatty Acid Beta Oxidation (C6:1->C4:0), Peroxisomal, encoded by EHHADH and HSD17B4 and ACAA1. PMID 20064629. peroxisomal beta oxidation reaction.the butyryl coA is then transported to mitochondria, where it is further oxidized.
- H2O + Trans-Hex-2-Enoyl Coenzyme A -> 3S-Hydroxy-Hexanoyl Coenzyme A in the peroxisome. Enoyl Coenzyme A Hydratase (EC 4.2.1.17), encoded by EHHADH. PMID 8012501, 8188243.
- NAD+ + 3S-Hydroxy-Hexanoyl Coenzyme A -> H+ + NADH + 3-Oxo-Hexanoyl Coenzyme A in the peroxisome. 3-Hydroxyacyl Coenzyme A Dehydrogenase (EC 1.1.1.35, 1.1.1.211), encoded by EHHADH or HSD17B4. PMID 10231530, 10329704, 1550553, 1651711, 7150615, 8188243, 8687463, 9553139.
- CoA + 3-Oxo-Hexanoyl Coenzyme A -> Acetyl Coenzyme A + Butanoyl Coenzyme A in the peroxisome. Acetyl Coenzyme A C-Acyltransferase (EC 2.3.1.16), encoded by ACAA1 or MYO5B. PMID 10806397, 1121274, 1679347, 1735445, 1979337, 2048733, 3194209, 6378901, 8241273, 1550553.
- Octanoyl Coenzyme A (N-C8:0 Coenzyme A) + Oxygen -> Hydrogen Peroxide + (2E)-Octenoyl Coenzyme A in the peroxisome. Acyl Coenzyme A Oxidase (EC 1.3.3.6), encoded by ACOX3 or ACOX1. PMID 13295225, 3597357.
- H2O + (2E)-Octenoyl Coenzyme A -> 3S-Hydroxy-Octanoyl Coenzyme A in the peroxisome. Enoyl Coenzyme A Hydratase (EC 4.2.1.17), encoded by EHHADH. PMID 8012501, 8188243, 13295248.
- NAD+ + 3S-Hydroxy-Octanoyl Coenzyme A -> H+ + NADH + 3-Oxo-Octanoyl Coenzyme A in the peroxisome. 3-Hydroxyacyl Coenzyme A Dehydrogenase (EC 1.1.1.35, 1.1.1.211), encoded by EHHADH or HSD17B4. PMID 10231530, 10329704, 1550553, 1651711, 7150615, 8188243, 8687463, 9553139.
- CoA + 3-Oxo-Octanoyl Coenzyme A -> Acetyl Coenzyme A + Hexanoyl Coenzyme A (N-C6:0Coenzyme A) in the peroxisome. Acetyl Coenzyme A C-Acyltransferase (EC 2.3.1.16), encoded by ACAA1 or MYO5B. PMID 1121274, 1679347, 3194209, 6378901, 8241273, 1550553.
- Oxygen + Gamma-Linolenoyl Coenzyme A -> Hydrogen Peroxide + 2E,6Z,9Z,12Z-Octadecatetraenoyl Coenzyme A in the peroxisome. Acyl Coenzyme A Oxidase (EC 1.3.3.6), encoded by ACOX3 or ACOX2 or ACOX1. PMID 10407780, 7775433.
- H2O + 2E,6Z,9Z,12Z-Octadecatetraenoyl Coenzyme A <-> 3(S)-Hydroxy-6Z,9Z,12Z-Octadecatrienoyl Coenzyme A in the peroxisome. Enoyl Coenzyme A Hydratase (EC 4.2.1.17), encoded by EHHADH. PMID 10407780, 7775433.
- NAD+ + 3(S)-Hydroxy-6Z,9Z,12Z-Octadecatrienoyl Coenzyme A <-> H+ + NADH + 3-Oxo-6Z,9Z,12Z-Octadecatrienoyl Coenzyme A in the peroxisome. 3-Hydroxyacyl Coenzyme A Dehydrogenase (EC 1.1.1.35), encoded by HSD17B4 or EHHADH. PMID 10407780, 7775433.
- FAD + 4-Decenoyl Coenzyme A <-> FADH2 + 2,4-Decadienoyl Coenzyme A in the peroxisome. RE1519X (EC 1.3.99.13), encoded by ACOX1 or ACOX3. PMID 10407780, 11356167, 8973539.
- H+ + NADPH + 2,4-Decadienoyl Coenzyme A -> NADP+ + 3-Decenoyl Coenzyme A in the peroxisome. Fatty Acid Beta Oxidation (C10:2->C10:1), Peroxisomal, encoded by DECR2. PMID 11514237. 2,4-dienoyl coA reductase
- 3-Decenoyl Coenzyme A -> Trans-Dec-2-Enoyl Coenzyme A in the peroxisome. Isomerization (C10:1), Peroxisomal, encoded by EHHADH or ECI2. PMID 2303409, 10419495. delta3-cis->delta 2-trans isomerase
- H2O + Trans-Dec-2-Enoyl Coenzyme A -> (S)-3-Hydroxydecanoyl Coenzyme A in the peroxisome. (S)-Hydroxydecanoyl Coenzyme A Hydro-Lyase (EC 4.2.1.17), encoded by HADHA and EHHADH and ECHS1. PMID 8012501, 8188243.
- NAD+ + (S)-3-Hydroxydecanoyl Coenzyme A -> H+ + NADH + 3-Oxodecanoyl Coenzyme A in the peroxisome. (S)-Hydroxydecanoyl Coenzyme A:NAD+ Oxidoreductase (EC 1.1.1.35), encoded by HADHA and EHHADH and HADH. PMID 10231530, 10329704, 1550553, 1651711, 7150615, 8188243, 8687463, 9553139.
- CoA + 3-Oxodecanoyl Coenzyme A -> Acetyl Coenzyme A + Octanoyl Coenzyme A (N-C8:0 Coenzyme A) in the peroxisome. Acetyl Coenzyme A C-Acetyltransferase (Octanoyl Coenzyme A), Peroxisomal (EC 2.3.1.16), encoded by ACAA1. PMID 1679347.
- NAD+ + CoA + H2O + Trans-Dec-2-Enoyl Coenzyme A -> H+ + NADH + Acetyl Coenzyme A + Octanoyl Coenzyme A (N-C8:0 Coenzyme A) in the peroxisome. Fatty Acid Beta Oxidation (C10:1->C8:0), Peroxisomal, encoded by EHHADH and HSD17B4 and ACAA1. PMID 20558530. peroxisomal beta oxidation reaction.
- H+ + NADH + 2,4-Decadienoyl Coenzyme A -> NAD+ + 3-Decenoyl Coenzyme A in the peroxisome. 2, 4-Dienoyl Coenzyme A Reductase (NADPH) (EC 1.3.1.34), encoded by DECR1 or DECR2. PMID 7775433, 11356164.
- Oxygen + 4-Decenoyl Coenzyme A -> Hydrogen Peroxide + 2,4-Decadienoyl Coenzyme A in the peroxisome. Fatty Acid Beta Oxidation (C10:1->C10:2), Peroxisomal, encoded by ACOX1. PMID 18536048, 17458872. peroxisomal acyl coA oxidase reaction.
- 4-Decenoyl Coenzyme A -> 2 H+ + 2,4-Decadienoyl Coenzyme A in the peroxisome. Acyl Coenzyme A Oxidase (EC 1.3.3.6), encoded by ACOX3 or ACOX1. PMID 8973539, 10407780, 11356167.
- 2 H+ + Oxygen + Cis,Cis-3,6-Dodecadienoyl Coenzyme A -> Hydrogen Peroxide + Trans,Cis-Lauro-2,6-Dienoyl Coenzyme A in the peroxisome. Dodecenoyl Coenzyme A Isomerase (EC 5.3.3.8), encoded by EHHADH or ECI1 or ECI2. PMID 10407780.
- NAD+ + CoA + Oxygen + H2O + (9Z,12Z,15Z,18Z,21Z)-Tetracosapentaenoyl Coenzyme A -> H+ + NADH + Acetyl Coenzyme A + Hydrogen Peroxide + Docosa-7,10,13,16,19-All-Cis-Pentaenoyl Coenzyme A in the peroxisome. Beta Oxidation of Long Chain Fatty Acid (EC 4.2.1.74), encoded by (HSD17B4 and ACAA1 and ACOX1) or (ACAA1 and ACOX1 and EHHADH) or (ACOX1 and ACAA1 and EHHADH) or (ACOX1 and HSD17B4 and ACAA1). - in peroxisome, no fad, 1ste set of beta-ox is by acyl-coa oxidase (passes electrons directly to o2 -> h2o2) confusing name, sorry - accounting for omega3 vs omega6 FA peroxisomal (very long chain FA) c24:5,n-3 -> c22:5, n-3 4 step FAO lumped also includes EC 1.1.1.35, 1.1.1.211, 1.3.3.6, 4.2.1.17, 4.2.1.74 NJ
- NAD+ + CoA + Oxygen + H2O + Tetracosa-6,9,12,15,18-All-Cis-Pentaenoyl Coenzyme A -> H+ + NADH + Acetyl Coenzyme A + Hydrogen Peroxide + (4Z,7Z,10Z,13Z,16Z)-Docosapentaenoyl Coenzyme A in the peroxisome. Beta Oxidation of Long Chain Fatty Acid (EC 4.2.1.74), encoded by (HSD17B4 and ACAA1 and ACOX1) or (ACOX1 and HSD17B4 and ACAA1) or (ACAA1 and ACOX1 and EHHADH) or (ACOX1 and ACAA1 and EHHADH). peroxisomal (very long chain FA) - - in peroxisome, no fad, 1ste set of beta-ox is by acyl-coa oxidase (passes electrons directly to o2 -> h2o2) c24:5,n-6 -> c22:5, n-6 4 step FAO lumped also includes EC 1.1.1.35, 1.1.1.211, 1.3.3.6, 4.2.1.17, 4.2.1.74 NJ
- 2 NAD+ + 2 CoA + 2 H2O + (4Z,7Z,10Z,13Z,16Z)-Docosapentaenoyl Coenzyme A -> 2 H+ + 2 NADH + 2 Acetyl Coenzyme A + Gamma-Linolenoyl Coenzyme A in the peroxisome. Beta Oxidation of Long Chain Fatty Acid (EC 4.2.1.74), encoded by (HSD17B4 and ACAA1 and ACOX1) or (ACOX1 and ACAA1 and EHHADH) or (ACOX1 and HSD17B4 and ACAA1) or (ACAA1 and ACOX1 and EHHADH). _2 rounds of beta-ox, plus a loss of 2 degrees of desatuartion, so no fad is oxidized - in peroxisome, no fad, 1ste set of beta-ox is by acyl-coa oxidase (passes electrons directly to o2 -> h2o2) peroxisomal (very long chain FA) c22:5,n-6 -> c18:3, n-6 - final '6' in abbreviation indicates omega6 FA 4 step FAO lumped for 2 rounds  also includes EC 1.1.1.35, 1.1.1.211, 1.3.3.6, 4.2.1.17, 4.2.1.74 NJ
- NAD+ + CoA + Oxygen + H2O + (4Z,7Z,10Z,13Z,16Z)-Docosapentaenoyl Coenzyme A -> H+ + NADH + Acetyl Coenzyme A + Hydrogen Peroxide + Eicosa-5,8,11,14,17-All-Cis-Pentaenoyl Coenzyme A in the peroxisome. Beta Oxidation of Long Chain Fatty Acid (EC 4.2.1.74), encoded by (ACOX1 and HSD17B4 and ACAA1) or (ACAA1 and ACOX1 and EHHADH) or (ACOX1 and ACAA1 and EHHADH) or (HSD17B4 and ACAA1 and ACOX1). _1 round beta ox - in peroxisome, no fad, 1ste set of beta-ox is by acyl-coa oxidase (passes electrons directly to o2 -> h2o2) peroxisomal (very long chain FA) c22:5,n-3 -> c20:5, n-3 - final '3' in abbreviation indicates omega3 FA 4 step FAO lumped for 2 rounds  also includes EC 1.1.1.35, 1.1.1.211, 1.3.3.6, 4.2.1.17, 4.2.1.74 NJ
- NAD+ + CoA + H2O + Eicosa-5,8,11,14,17-All-Cis-Pentaenoyl Coenzyme A -> H+ + NADH + Acetyl Coenzyme A + Stearidonoyl Coenzyme A in the peroxisome. Beta Oxidation of Long Chain Fatty Acid (EC 4.2.1.74), encoded by (ACAA1 and ACOX1 and EHHADH) or (ACOX1 and HSD17B4 and ACAA1) or (ACOX1 and ACAA1 and EHHADH) or (HSD17B4 and ACAA1 and ACOX1). _1 round beta ox, 1 degree loss of sat -> no fad oxidation - in peroxisome, no fad, 1ste set of beta-ox is by acyl-coa oxidase (passes electrons directly to o2 -> h2o2) peroxisomal (very long chain FA) c20:5,n-3 -> c18:4, n-3 - final '3' in abbreviation indicates omega3 FA 4 step FAO lumped for 2 rounds  also includes EC 1.1.1.35, 1.1.1.211, 1.3.3.6, 4.2.1.17, 4.2.1.74 NJ
- 5 NAD+ + 5 CoA + Oxygen + 5 H2O + Stearidonoyl Coenzyme A -> 5 H+ + 5 NADH + 5 Acetyl Coenzyme A + Octanoyl Coenzyme A (N-C8:0 Coenzyme A) + Hydrogen Peroxide in the peroxisome. Beta Oxidation of Long Chain Fatty Acid (EC 4.2.1.74), encoded by (ACOX1 and HSD17B4 and ACAA1) or (ACAA1 and ACOX1 and EHHADH) or (ACOX1 and ACAA1 and EHHADH) or (HSD17B4 and ACAA1 and ACOX1). _5 rounds of beta ox, 4 degrees loss of saturation -> only 1 fad oxidized to fadh2 - in peroxisome, no fad, 1ste set of beta-ox is by acyl-coa oxidase (passes electrons directly to o2 -> h2o2) peroxisomal (very long chain FA) c18:4,n-6 -> c8:0, 4 step FAO lumped for 2 rounds  also includes EC 1.1.1.35, 1.1.1.211, 1.3.3.6, 4.2.1.17, 4.2.1.74 NJ
- NAD+ + CoA + Oxygen + H2O + Stearidonoyl Coenzyme A -> H+ + NADH + Acetyl Coenzyme A + Hydrogen Peroxide + 4,7,10,13-Hexadecatetraenoyl Coenzyme A in the peroxisome. Fatty Acid Beta Oxidation (C18:4->C16:4), Peroxisomal, encoded by ACOX1 and EHHADH and HSD17B4 and ACAA1. PMID 20558530. peroxisoaml beta oxidation
- Oxygen + 4,7,10,13-Hexadecatetraenoyl Coenzyme A -> Hydrogen Peroxide + 2,4,7,10,13-Hexadecapentaenoyl Coenzyme A in the peroxisome. Fatty Acid Beta Oxidation (C16:4->C16:5), Peroxisomal, encoded by ACOX1. PMID 18536048, 17458872. peroxisomal acyl coA oxidase reaction.
- H+ + NADPH + 2,4,7,10,13-Hexadecapentaenoyl Coenzyme A -> NADP+ + 3,7,10,13-Hexadecatetraenoyl Coenzyme A in the peroxisome. Fatty Acid Beta Oxidation (C16:5->C16:4), Peroxisomal, encoded by DECR2. PMID 11514237. delta-2,4-dienoyl coA reductase reaction
- 3,7,10,13-Hexadecatetraenoyl Coenzyme A -> 2,7,10,13-Hexadecatetraenoyl Coenzyme A in the peroxisome. Isomerization (C16:4), Peroxisomal, encoded by EHHADH or ECI2. PMID 2303409, 10419495. delta3-cis- delta2-trans isomerase
- NAD+ + CoA + H2O + 2,7,10,13-Hexadecatetraenoyl Coenzyme A -> H+ + NADH + Acetyl Coenzyme A + 5,8,11-Tetradecatrienoyl Coenzyme A in the peroxisome. Fatty Acid Beta Oxidation (C16:4->C14:3), Peroxisomal, encoded by EHHADH and HSD17B4 and ACAA1. PMID 7876265, 20558530. beta oxidation
- NAD+ + CoA + Oxygen + H2O + 5,8,11-Tetradecatrienoyl Coenzyme A -> H+ + NADH + Acetyl Coenzyme A + Hydrogen Peroxide + 3,6,9-Dodecatrienoyl Coenzyme A in the peroxisome. Fatty Acid Beta Oxidation (C14:3->C12:3), Peroxisomal, encoded by ACOX1 and EHHADH and HSD17B4 and ACAA1. PMID 20558530. peroxisomal beta oxidation reaction.
- 3,6,9-Dodecatrienoyl Coenzyme A -> 2,6,9-Dodecatrienoyl Coenzyme A in the peroxisome. Isomerization (C12:3), Peroxisomal, encoded by EHHADH or ECI2. PMID 2303409, 10419495. delta-3-cis-delta2-trans isomerase
- NAD+ + CoA + H2O + 2,6,9-Dodecatrienoyl Coenzyme A -> H+ + NADH + Acetyl Coenzyme A + 4,7-Decadienoyl Coenzyme A in the peroxisome. Fatty Acid Beta Oxidation (C12:3->C10:2), Peroxisomal, encoded by EHHADH and HSD17B4 and ACAA1. PMID 20558530, 20064629. beta oxidation
- Oxygen + 4,7-Decadienoyl Coenzyme A -> Hydrogen Peroxide + 2,4,7-Decatrienoyl Coenzyme A in the peroxisome. Fatty Acid Beta Oxidation (C10:2->C10:3), Peroxisomal, encoded by ACOX1. PMID 18536048, 17458872. peroxisomal acyl coA oxidase reaction.
- H+ + NADPH + 2,4,7-Decatrienoyl Coenzyme A -> NADP+ + 3,7-Decadienoyl Coenzyme A in the peroxisome. Fatty Acid Beta Oxidation (C10:3->C10:2), Peroxisomal, encoded by DECR2. PMID 11514237. 2,4-dienoyl coA reductase
- 3,7-Decadienoyl Coenzyme A -> 2,7-Decadienoyl Coenzyme A in the peroxisome. Isomerization (C10:2), Peroxisomal, encoded by EHHADH or ECI2. PMID 2303409, 10419495. delta3-cis->delta 2-trans isomerase
- NAD+ + CoA + H2O + 2,7-Decadienoyl Coenzyme A -> H+ + NADH + Acetyl Coenzyme A + 5-Octenoyl Coenzyme A in the peroxisome. Fatty Acid Beta Oxidation (C10:2->C8:1), Peroxisomal, encoded by EHHADH and HSD17B4 and ACAA1. PMID 20558530. peroxisomal beta oxidation reaction.
- NAD+ + CoA + Oxygen + H2O + 5-Octenoyl Coenzyme A -> H+ + NADH + Acetyl Coenzyme A + Hydrogen Peroxide + 3-Hexenoyl Coenzyme A in the peroxisome. Fatty Acid Beta Oxidation (C8:1->C6:1), Peroxisomal, encoded by ACOX1 and EHHADH and HSD17B4 and ACAA1. PMID 20558530. peroxisomal beta oxidation reaction.
- 3-Hexenoyl Coenzyme A -> Trans-Hex-2-Enoyl Coenzyme A in the peroxisome. Isomerization (C6:1), Peroxisomal, encoded by EHHADH or ECI2. PMID 2303409, 10419495. delta3-cis->delta 2-trans isomerase
- Oxygen + (4Z,7Z,10Z,13Z,16Z)-Docosapentaenoyl Coenzyme A -> Hydrogen Peroxide + 2,4,7,10,13,16-Docosahexenoyl Coenzyme A in the peroxisome. Fatty Acid Beta Oxidation (C22:5->C22:6), Peroxisomal, encoded by ACOX1. PMID 18536048, 17458872. peroxisomal acyl coA oxidase reaction.
- H+ + NADPH + 2,4,7,10,13,16-Docosahexenoyl Coenzyme A -> NADP+ + 3,7,10,13,16-Docosapentenoyl Coenzyme A in the peroxisome. Fatty Acid Beta Oxidation (C22:6->C22:5), Peroxisomal, encoded by DECR2. PMID 11514237. 2,4-dienoyl coA reductase
- 3,7,10,13,16-Docosapentenoyl Coenzyme A -> 2,7,10,13,16-Docosapentenoyl Coenzyme A in the peroxisome. Isomerization (C22:5), Peroxisomal, encoded by EHHADH or ECI2. PMID 2303409, 10419495. delta3-cis->delta 2-trans isomerase
- NAD+ + CoA + H2O + 2,7,10,13,16-Docosapentenoyl Coenzyme A -> H+ + NADH + Acetyl Coenzyme A + 5,8,11,14-Eicosatetraenoyl Coenzyme A in the peroxisome. Fatty Acid Beta Oxidation (C22:5->C20:4), Peroxisomal, encoded by EHHADH and HSD17B4 and ACAA1. PMID 20064629. peroxisomal beta oxidation
- Oxygen + 5,8,11,14-Eicosatetraenoyl Coenzyme A -> Hydrogen Peroxide + 2,5,8,11,14-Eicosapentaenoyl Coenzyme A in the peroxisome. Fatty Acid Beta Oxidation (C20:4->C20:5), Peroxisomal, encoded by ACOX1. PMID 18536048, 17458872. peroxisomal acyl coA oxidase reaction.
- NAD+ + CoA + H2O + 2,5,8,11,14-Eicosapentaenoyl Coenzyme A -> H+ + NADH + Acetyl Coenzyme A + 3,6,9,12-Octadecatetraenoyl Coenzyme A in the peroxisome. Fatty Acid Beta Oxidation (C20:5->C18:4), Peroxisomal, encoded by EHHADH and HSD17B4 and ACAA1. PMID 20064629. peroxisomal beta oxidation reaction
- 3,6,9,12-Octadecatetraenoyl Coenzyme A -> 2,6,9,12-Octadecatetraenoyl Coenzyme A in the peroxisome. Isomerization (C18:4), Peroxisomal, encoded by EHHADH or ECI2. PMID 2303409, 10419495. delta3-cis->delta 2-trans isomerase
- NAD+ + CoA + H2O + 2,6,9,12-Octadecatetraenoyl Coenzyme A -> H+ + NADH + Acetyl Coenzyme A + 4,7,10-Hexadecatrienoyl Coenzyme A in the peroxisome. Fatty Acid Beta Oxidation (C18:4->C16:3), Peroxisomal, encoded by EHHADH and HSD17B4 and ACAA1. PMID 20064629. peroxisomal beta oxidation reaction
- Oxygen + 4,7,10-Hexadecatrienoyl Coenzyme A -> Hydrogen Peroxide + 2,4,7,10-Hexadecatetraenoyl Coenzyme A in the peroxisome. Fatty Acid Beta Oxidation (C16:3->C16:4), Peroxisomal, encoded by ACOX1. PMID 18536048, 17458872. peroxisomal acyl coA oxidase reaction.
- H+ + NADPH + 2,4,7,10-Hexadecatetraenoyl Coenzyme A -> NADP+ + 3,7,10-Hexadecatrienoyl Coenzyme A in the peroxisome. Fatty Acid Beta Oxidation (C16:4->C16:3), Peroxisomal, encoded by DECR2. PMID 11514237. 2,4-dienoyl coA reductase
- 3,7,10-Hexadecatrienoyl Coenzyme A -> 2,7,10-Hexadecatrienoyl Coenzyme A in the peroxisome. Isomerization (C16:3), Peroxisomal, encoded by EHHADH or ECI2. PMID 2303409, 10419495. delta3-cis->delta 2-trans isomerase
- NAD+ + CoA + H2O + 2,7,10-Hexadecatrienoyl Coenzyme A -> H+ + NADH + Acetyl Coenzyme A + 5,8-Tetradecadienoyl Coenzyme A in the peroxisome. Fatty Acid Beta Oxidation (C16:3->C14:2), Peroxisomal, encoded by EHHADH and HSD17B4 and ACAA1. PMID 20558530. peroxisomal beta oxidation reaction
- NAD+ + CoA + Oxygen + H2O + 5,8-Tetradecadienoyl Coenzyme A -> H+ + NADH + Acetyl Coenzyme A + Hydrogen Peroxide + 3,6-Dodecadienoyl Coenzyme A in the peroxisome. Fatty Acid Beta Oxidation (C14:2->C12:2), Peroxisomal, encoded by ACOX1 and EHHADH and HSD17B4 and ACAA1. PMID 20558530. peroxisomal beta oxidation reaction
- 3,6-Dodecadienoyl Coenzyme A -> 2,6-Dodecadienoyl Coenzyme A in the peroxisome. Isomerization (C12:2), Peroxisomal, encoded by EHHADH or ECI2. PMID 2303409, 10419495. delta3-cis->delta 2-trans isomerase
- NAD+ + CoA + H2O + 2,6-Dodecadienoyl Coenzyme A -> H+ + NADH + Acetyl Coenzyme A + 4-Decenoyl Coenzyme A in the peroxisome. Fatty Acid Beta Oxidation (C12:2->C10:1), Peroxisomal, encoded by EHHADH and HSD17B4 and ACAA1. PMID 20558530. peroxisomal beta oxidation
- NAD+ + CoA + Oxygen + H2O + Tetracosa-6,9,12,15,18,21-All-Cis-Hexaenoyl Coenzyme A -> H+ + NADH + Acetyl Coenzyme A + Hydrogen Peroxide + Cervonyl Coenzyme A in the peroxisome. Beta Oxidation of Long Chain Fatty Acid (EC 4.2.1.74), encoded by (HSD17B4 and ACAA1 and ACOX1) or (ACOX1 and HSD17B4 and ACAA1) or (ACAA1 and ACOX1 and EHHADH) or (ACOX1 and ACAA1 and EHHADH). peroxisomal (very long chain FA) - - in peroxisome, no fad, 1ste set of beta-ox is by acyl-coa oxidase (passes electrons directly to o2 -> h2o2) c24:6 -> c22:6 4 step FAO lumped also includes EC 1.1.1.35, 1.1.1.211, 1.3.3.6, 4.2.1.17, 4.2.1.74 NJ
- NAD+ + CoA + H2O + Cervonyl Coenzyme A -> H+ + NADH + Acetyl Coenzyme A + Eicosa-5,8,11,14,17-All-Cis-Pentaenoyl Coenzyme A in the peroxisome. Beta Oxidation of Long Chain Fatty Acid (EC 4.2.1.74), encoded by (HSD17B4 and ACAA1 and ACOX1) or (ACOX1 and HSD17B4 and ACAA1) or (ACAA1 and ACOX1 and EHHADH) or (ACOX1 and ACAA1 and EHHADH). _1 round of beta-oxidation, loses degree of desat, so no fad - in peroxisome, no fad, 1ste set of beta-ox is by acyl-coa oxidase (passes electrons directly to o2 -> h2o2) peroxisomal (very long chain FA) c22:6,n-3 -> c20:5, n-3 4 step FAO lumped also includes EC 1.1.1.35, 1.1.1.211, 1.3.3.6, 4.2.1.17, 4.2.1.74 NJ
- NAD+ + CoA + Oxygen + H2O + Hexacosanoyl Coenzyme A -> H+ + NADH + Acetyl Coenzyme A + Tetracosanoyl Coenzyme A + Hydrogen Peroxide in the peroxisome. Beta Oxidation of Long Chain Fatty Acid (EC 4.2.1.74), encoded by (HSD17B4 and ACAA1 and ACOX1) or (ACOX1 and ACAA1 and EHHADH) or (ACOX1 and HSD17B4 and ACAA1) or (ACAA1 and ACOX1 and EHHADH). peroxisomal (very long chain FA) - in peroxisome, no fad, 1ste set of beta-ox is by acyl-coa oxidase (passes electrons directly to o2 -> h2o2) c26:0 -> c24:0 4 step FAO lumped also includes EC 1.1.1.35, 1.1.1.211, 1.3.3.6, 4.2.1.17, 4.2.1.74 -> into pmtcoa NJ
- 2 NAD+ + 2 CoA + Tetracosanoyl Coenzyme A + 2 Oxygen + 2 H2O -> 2 H+ + 2 NADH + 2 Acetyl Coenzyme A + 2 Hydrogen Peroxide + Arachidoyl Coenzyme A in the peroxisome. Beta Oxidation of Long Chain Fatty Acid (EC 4.2.1.74), encoded by (ACOX1 and HSD17B4 and ACAA1) or (ACAA1 and ACOX1 and EHHADH) or (ACOX1 and ACAA1 and EHHADH) or (HSD17B4 and ACAA1 and ACOX1). peroxisomal (very long chain FA) - in peroxisome, no fad, 1ste set of beta-ox is by acyl-coa oxidase (passes electrons directly to o2 -> h2o2) c24:0 -> c20:0 4 step FAO lumped for 2 rounds  also includes EC 1.1.1.35, 1.1.1.211, 1.3.3.6, 4.2.1.17, 4.2.1.74 NJ
- NAD+ + CoA + Oxygen + H2O + Arachidoyl Coenzyme A -> H+ + NADH + Acetyl Coenzyme A + Hydrogen Peroxide + Stearoyl Coenzyme A (N-C18:0 Coenzyme A) in the peroxisome. Beta Oxidation of Long Chain Fatty Acid (EC 4.2.1.74), encoded by (HSD17B4 and ACAA1 and ACOX1) or (ACOX1 and ACAA1 and EHHADH) or (ACOX1 and HSD17B4 and ACAA1) or (ACAA1 and ACOX1 and EHHADH). peroxisomal (very long chain FA) - in peroxisome, no fad, 1ste set of beta-ox is by acyl-coa oxidase (passes electrons directly to o2 -> h2o2) c20:0 -> c18:0 4 step FAO lumped also includes EC 1.1.1.35, 1.1.1.211, 1.3.3.6, 4.2.1.17, 4.2.1.74 NJ
- NAD+ + CoA + Oxygen + H2O + Stearoyl Coenzyme A (N-C18:0 Coenzyme A) -> H+ + NADH + Acetyl Coenzyme A + Palmitoyl Coenzyme A (N-C16:0 Coenzyme A) + Hydrogen Peroxide in the peroxisome. Beta Oxidation of Long Chain Fatty Acid (EC 2.3.1.16), encoded by (ACOX1 and HSD17B4 and ACAA1) or (ACOX1 and ACAA1 and EHHADH) or (ACAA1 and ACOX1 and EHHADH) or (HSD17B4 and ACAA1 and ACOX1). - in peroxisome, no fad, 1ste set of beta-ox is by acyl-coa oxidase (passes electrons directly to o2 -> h2o2) NJ
- Palmitoyl Coenzyme A (N-C16:0 Coenzyme A) + Oxygen -> Hydrogen Peroxide + Trans-Hexadec-2-Enoyl Coenzyme A in the peroxisome. Acyl Coenzyme A Oxidase (Hexadecanoyl Coenzyme A), Peroxisomal (EC 1.3.3.6), encoded by ACOX1 or ACOX1. PMID 7876265, 8159712.
- Trans-Hexadec-2-Enoyl Coenzyme A + H2O -> 3S-Hydroxyhexadecanoyl Coenzyme A in the peroxisome. (S)-3-Hydroxyhexadecanoyl Coenzyme A Hydro-Lyase (EC 4.2.1.17), encoded by HADHA and EHHADH and ECHS1. PMID 8012501, 8188243.
- NAD+ + 3S-Hydroxyhexadecanoyl Coenzyme A -> H+ + NADH + 3-Oxopalmitoyl Coenzyme A in the peroxisome. (S)-3-Hydroxyhexadecanoyl Coenzyme A:NAD+ Oxidoreductase (EC 1.1.1.35), encoded by HADHA and EHHADH and HADH. PMID 10231530, 10329704, 1550553, 1651711, 7150615, 8188243, 8687463, 9553139.
- CoA + 3-Oxopalmitoyl Coenzyme A -> Acetyl Coenzyme A + Myristoyl Coenzyme A in the peroxisome. Acetyl Coenzyme A Acyltransferase (Tetradecanoyl Coenzyme A), Peroxisomal (EC 2.3.1.16), encoded by ACAA1. PMID 1679347.
- Myristoyl Coenzyme A + Oxygen -> Hydrogen Peroxide + (2E)-Tetradecenoyl Coenzyme A in the peroxisome. Acyl-CoA Oxidase (EC 3.5.4.15), encoded by ACOX3 or ACOX1. PMID 17603022, 6240978, 7876265.
- H2O + (2E)-Tetradecenoyl Coenzyme A -> (S)-3-Hydroxytetradecanoyl Coenzyme A in the peroxisome. (S)-3-Hydroxytetradecanoyl Coenzyme A Hydro-Lyase (EC 4.2.1.17), encoded by HADHA and EHHADH and ECHS1. PMID 8012501, 8188243.
- NAD+ + (S)-3-Hydroxytetradecanoyl Coenzyme A -> H+ + NADH + 3-Oxotetradecanoyl Coenzyme A in the peroxisome. (S)-3-Hydroxytetradecanoyl Coenzyme A:NAD+ Oxidoreductase (EC 1.1.1.35), encoded by HADHA and EHHADH and HADH. PMID 10231530, 10329704, 1550553, 1651711, 7150615, 8188243, 8687463, 9553139.
- CoA + 3-Oxotetradecanoyl Coenzyme A -> Acetyl Coenzyme A + Lauroyl Coenzyme A in the peroxisome. Acetyl Coenzyme A C-Acetyltransferase (Dodecanoyl), Peroxisomal (EC 2.3.1.16), encoded by ACAA1. PMID 1679347.
- Lauroyl Coenzyme A + Oxygen -> Hydrogen Peroxide + Trans-Dodec-2-Enoyl Coenzyme A in the peroxisome. Acyl-CoA Oxidase (EC 3.5.4.15), encoded by ACOX3 or ACOX1. PMID 17603022, 6240978, 7876265.
- H2O + Trans-Dodec-2-Enoyl Coenzyme A -> (S)-3-Hydroxydodecanoyl Coenzyme A in the peroxisome. (S)-3-Hydroxydodecanoyl Coenzyme A Hydro-Lyase (EC 4.2.1.17), encoded by HADHA and EHHADH and ECHS1. PMID 8012501, 8188243.
- NAD+ + (S)-3-Hydroxydodecanoyl Coenzyme A -> H+ + NADH + 3-Oxododecanoyl Coenzyme A in the peroxisome. (S)-3-Hydroxydodecanoyl Coenzyme A:NAD+ Oxidoreductase (EC 1.1.1.35), encoded by HADHA and EHHADH and HADH. PMID 10231530, 10329704, 1550553, 1651711, 7150615, 8188243, 8687463, 9553139.
- CoA + 3-Oxododecanoyl Coenzyme A -> Acetyl Coenzyme A + Decanoyl Coenzyme A (N-C10:0 Coenzyme A) in the peroxisome. Acetyl Coenzyme A C-Acyltransferase (Decanoyl Coenzyme A), Peroxisomal (EC 2.3.1.16), encoded by ACAA1. PMID 1679347.
- Decanoyl Coenzyme A (N-C10:0 Coenzyme A) + Oxygen -> Hydrogen Peroxide + Trans-Dec-2-Enoyl Coenzyme A in the peroxisome. Acyl-CoA Oxidase (EC 2.4.1.25), encoded by ACOX3 or ACOX1. PMID 17603022, 6240978, 7876265.
- NAD+ + CoA + Decanoyl Coenzyme A (N-C10:0 Coenzyme A) + Oxygen + H2O -> H+ + NADH + Acetyl Coenzyme A + Octanoyl Coenzyme A (N-C8:0 Coenzyme A) + Hydrogen Peroxide in the peroxisome. Fatty Acid Beta Oxidation (C10->C8), Peroxisomal, encoded by ACOX1 and EHHADH and HSD17B4 and ACAA1. PMID 11411544. CPT1,CACT and CPT2 in mitochondria then tranports it to mitochondrial matrix where it is further oxidized.
- NAD+ + CoA + H2O + Trans-Dodec-2-Enoyl Coenzyme A -> H+ + NADH + Acetyl Coenzyme A + Decanoyl Coenzyme A (N-C10:0 Coenzyme A) in the peroxisome. Fatty Acid Beta Xoidation (C12:1->C10), Peroxisomal, encoded by EHHADH and HSD17B4 and ACAA1. PMID 10709653, 11296696, 11330072, 16766224.
- Trans-Dodec-2-Enoyl Coenzyme A <-> Cis-Laur-5-Enoyl Coenzyme A in the peroxisome. Dodecenoyl Coenzyme A Isomerase (EC 5.3.3.8), encoded by EHHADH or ECI1 or ECI2.
- NAD+ + CoA + Lauroyl Coenzyme A + Oxygen + H2O -> H+ + NADH + Acetyl Coenzyme A + Decanoyl Coenzyme A (N-C10:0 Coenzyme A) + Hydrogen Peroxide in the peroxisome. Fatty Acid Beta Oxidation (C12->C10), Peroxisomal, encoded by ACOX1 and EHHADH and HSD17B4 and ACAA1. PMID 11411544. after this stage,the activated fatty acid is transported to mitochondria,carnitine helps in the export.
- NAD+ + CoA + Myristoyl Coenzyme A + Oxygen + H2O -> H+ + NADH + Acetyl Coenzyme A + Lauroyl Coenzyme A + Hydrogen Peroxide in the peroxisome. Fatty Acid Beta Oxidation (C14->C12), Peroxisomal, encoded by ACOX1 and EHHADH and HSD17B4 and ACAA1. PMID 11411544. the peroxosomal enzymes i.e acyl coA oxidases are specific for C6 or C4 acyl coA.
- 4 NAD+ + 4 CoA + Palmitoyl Coenzyme A (N-C16:0 Coenzyme A) + 4 Oxygen + 4 H2O -> 4 H+ + 4 NADH + 4 Acetyl Coenzyme A + Octanoyl Coenzyme A (N-C8:0 Coenzyme A) + 4 Hydrogen Peroxide in the peroxisome. Beta Oxidation of Long Chain Fatty Acid (EC 4.2.1.74), encoded by (ACOX1 and HSD17B4 and ACAA1) or (ACOX1 and ACAA1 and EHHADH) or (ACAA1 and ACOX1 and EHHADH) or (HSD17B4 and ACAA1 and ACOX1). _4 rounds of beta ox - in peroxisome, no fad, 1ste set of beta-ox is by acyl-coa oxidase (passes electrons directly to o2 -> h2o2) c16:0 -> c8:0, 4 step FAO lumped for 2 rounds  also includes EC 1.1.1.35, 1.1.1.211, 1.3.3.6, 4.2.1.17, 4.2.1.74 NJ
- Palmitoyl Coenzyme A (N-C16:0 Coenzyme A) + H2O -> H+ + CoA + Hexadecanoate (N-C16:0) in the peroxisome. Peroxisomal Acyl Coenzyme A Thioesterase (EC 3.1.2.2, 3.1.2.22), encoded by ACOT2 or ACOT8 or ACOT8 or ACOT8 or ACOT4. PMID 10092594.

Subsystem: Fatty acid oxidation